Possible Homo sapiens genes, matched automatically to the figure's text: CD80, CD40, CD86, PDC, APC, MYD88, TNF

Caption: The entry of the virus leads to activation of the innate immune system which comprises of macrophages and dendritic cells. Coronavirus antigens are presented by the dendritic cells (DC) which serve as antigen presenting cells (APC) which load viral antigens on MHC-1 and 2 to the T cells leading to the activation of the adaptive immune system. Activation of cytotoxic T cells leads to the proliferation of Th1 cells, Th2 cells and Th17 cells. This leads to the elaboration of several cytokines and chemokines producing the cytokine storm. Also, the activated macrophages could stimulate the MyD88 pathway leading to the activation of downstream signaling pathways such as MAPK and NFκB resulting in the expression of cytokines. MHC: major histocompatibility complex; IL: Interleukins; TNF: tumor necrosis factor; IFNγ: Interferons; MyD88: Myeloid differentiation primary response 88; MAPK: Mitogen activated protein kinase; NFκB: Nuclear factor kappa B.
Paper: Calming the inflammatory storm in severe COVID-19 infections: Role of biologics- A narrative review. David Banji, et al. Saudi Pharm J. 2021 Mar;29(3):213-222. PMC8030716, F1
Pathway figure: Entry of the virus leads to activation of the innate immune system which comprises of macrophages and dendritic cells
